Caption: Etiology and pathogenesis of PDAC: This schematic delineates the multistep progression from normal pancreatic exocrine tissue to metastatic PDAC. Initiated by key etiological factors (e.g., genetic predisposition, smoking, obesity, diabetes, microbial dysbiosis), the transformation begins with acinar-to-ductal metaplasia diabetes, microbial dysbiosis), the transformation begins with acinar-to-ductal metaplasia the accumulation of pivotal genetic alterations (e.g., in KRAS, TP53, SMAD4, CDKN2A, BRCA2, GNAS) and profound metabolic reprogramming. Early PanIN lesions initiate a shift toward glycolytic metabolism and altered nutrient sensing. As lesions advance to high-grade PanIN and invasive PDAC, the metabolic reprogramming intensifies, marked by enhanced glycolysis, increased lipogenesis, and enhanced nutrient-scavenging pathways to support rapid proliferation and survival within a nutrient-scarce, hypoxic, and desmoplastic microenvironment. In established PDAC, the tumor exhibits full metabolic autonomy, characterized by robust metabolic reprogramming and pronounced metabolic crosstalk with stromal and immune cells. The figure highlights how these synergistic mechanisms and features facilitate uncontrolled growth, angiogenesis, local invasion, stemness, drug resistance, and eventual metastasis, underpinning the disease’s aggressive phenotype. (KRAS: Kirsten rat sarcoma viral oncogene homolog, TP53: Tumor protein p53, CDKN2A: Cyclin-dependent kinase inhibitor 2 A, SMAD4: SMAD family member 4, BRCA2: Breast cancer 2, DNA repair associated, GNAS: G protein subunit alpha stimulating, PanIN: Pancreatic intraepithelial neoplasia, ACC: Acinar Cell Carcinoma.) This figure is generated using BioRender.com
Paper: Metabolic plasticity in pancreatic ductal adenocarcinoma progression and response to treatment. Jiarui Ma, et al. Mol Cancer. 2026;25(NA). PMC13085771, F3
Pathway figure: Etiology and pathogenesis of PDAC: This schematic delineates the multistep progression from normal pancreatic exocrine tissue to metastatic PDAC
